FPS-ZM1
Mus musculus, Comparative Toxicogenomics Database, MeSH C572629

FPS-ZM1 results in decreased activity of protein:
- Ager (PMID 33075463)

Interactions in context:
- FPS-ZM1 inhibits the reaction [ALB protein modified form results in increased expression of ACTA2 mRNA] (PMID 34609854)
- FPS-ZM1 inhibits the reaction [Norepinephrine results in increased expression of ACTA2 mRNA] (PMID 34609854)
- FPS-ZM1 inhibits the reaction [ALB protein modified form results in increased expression of AGER mRNA] (PMID 34609854)
- FPS-ZM1 inhibits the reaction [ALB protein modified form results in increased expression of AGER protein] (PMID 34609854)
- FPS-ZM1 inhibits the reaction [Toluene 2,4-Diisocyanate results in increased expression of AGER protein] (PMID 30261222, 33075463)
- FPS-ZM1 inhibits the reaction [ALB protein modified form results in increased expression of COL1A1 mRNA] (PMID 34609854)
- FPS-ZM1 inhibits the reaction [ALB protein modified form results in increased expression of COL3A1 mRNA] (PMID 34609854)
- FPS-ZM1 inhibits the reaction [ALB protein modified form results in increased expression of TNF mRNA] (PMID 34609854)
- FPS-ZM1 inhibits the reaction [Toluene 2,4-Diisocyanate results in increased phosphorylation of CAV1 protein] (PMID 30261222)
- FPS-ZM1 inhibits the reaction [Norepinephrine results in increased expression of COL1A1 mRNA] (PMID 34609854)
- FPS-ZM1 inhibits the reaction [Norepinephrine results in increased expression of COL3A1 mRNA] (PMID 34609854)
- FPS-ZM1 inhibits the reaction [Toluene 2,4-Diisocyanate affects the localization of CTNNB1 protein] (PMID 30261222)
- FPS-ZM1 inhibits the reaction [Toluene 2,4-Diisocyanate results in increased expression of IL13 protein] (PMID 30261222)
- FPS-ZM1 inhibits the reaction [Toluene 2,4-Diisocyanate results in increased secretion of IL13 protein] (PMID 33075463)
- FPS-ZM1 inhibits the reaction [Toluene 2,4-Diisocyanate results in increased expression of IL4 protein] (PMID 30261222)
- FPS-ZM1 inhibits the reaction [Toluene 2,4-Diisocyanate results in increased secretion of IL4 protein] (PMID 33075463)
- FPS-ZM1 inhibits the reaction [Toluene 2,4-Diisocyanate results in increased expression of IL5 protein] (PMID 30261222)
- FPS-ZM1 inhibits the reaction [Toluene 2,4-Diisocyanate results in increased secretion of IL5 protein] (PMID 33075463)
- FPS-ZM1 inhibits the reaction [[cyanoginosin LR co-treated with LCN2 protein] results in increased secretion of S100B protein] (PMID 34416350)
- FPS-ZM1 inhibits the reaction [Toluene 2,4-Diisocyanate results in increased phosphorylation of SRC protein] (PMID 30261222)

Effects on cell and tissue processes:
- FPS-ZM1 inhibits the reaction [ALB modified form results in increased cell death], in Heart, Fibroblasts, Cells, Cultured (PMID 34609854)
- FPS-ZM1 inhibits the reaction [Toluene 2,4-Diisocyanate results in increased eosinophil migration], in Lung (PMID 30261222)
- FPS-ZM1 inhibits the reaction [Toluene 2,4-Diisocyanate results in decreased macrophage chemotaxis], in Lung (PMID 33075463)
- FPS-ZM1 inhibits the reaction [Toluene 2,4-Diisocyanate results in increased negative regulation of protein localization to cell periphery], in Lung, Epithelium (PMID 33075463)
- FPS-ZM1 inhibits the reaction [[Toluene 2,4-Diisocyanate results in increased negative regulation of protein localization to cell periphery] which affects the localization of CTNNB1 protein], in Lung, Epithelium (PMID 33075463)
- FPS-ZM1 inhibits the reaction [Toluene 2,4-Diisocyanate results in increased neutrophil migration], in Lung (PMID 30261222)
- FPS-ZM1 results in increased positive regulation of cellular extravasation, in Lung (PMID 30659203)
- FPS-ZM1 inhibits the reaction [Toluene 2,4-Diisocyanate results in increased positive regulation of eosinophil extravasation], in Lung (PMID 33075463)
- FPS-ZM1 inhibits the reaction [Toluene 2,4-Diisocyanate results in increased positive regulation of lymphocyte chemotaxis], in Lung (PMID 33075463)
- FPS-ZM1 inhibits the reaction [Toluene 2,4-Diisocyanate results in increased positive regulation of neutrophil extravasation], in Lung (PMID 33075463)
- FPS-ZM1 inhibits the reaction [Toluene 2,4-Diisocyanate results in increased positive regulation of protein localization to nucleus], in Lung, Epithelium (PMID 33075463)
- FPS-ZM1 inhibits the reaction [[Toluene 2,4-Diisocyanate results in increased positive regulation of protein localization to nucleus] which affects the localization of CTNNB1 protein], in Lung, Epithelium (PMID 33075463)
- FPS-ZM1 inhibits the reaction [Toluene 2,4-Diisocyanate promotes the reaction [Methacholine Chloride results in increased positive regulation of smooth muscle contraction]], in Bronchi (PMID 33075463)
- FPS-ZM1 inhibits the reaction [[ALB modified form affects reactive oxygen species metabolic process] which results in increased abundance of Reactive Oxygen Species], in Heart, Fibroblasts, Cells, Cultured (PMID 34609854)
- FPS-ZM1 results in decreased response to xenobiotic stimulus, in Lung (PMID 30659203)
- [FPS-ZM1 results in decreased response to xenobiotic stimulus] which results in decreased susceptibility to Tobacco Smoke Pollution, in Lung (PMID 30659203)
